Type: protein
Organism: Homo sapiens

Curated causal relations that act on it:
PECAM1 (Platelet endothelial cell adhesion molecule) up-regulates the activity of [this protein] by binding.
  Evidence (PMID 18626062; Homo sapiens): As a receptor, [this protein] interacts with its ligand CD31 [15,16]. CD31, also known as platelet endothelial cell adhesion molecule-1 (PECAM-1), is a 130 kDa type I transmembrane glycoprotein that consists of six extracellular immunoglobulin-like homology domains, a 19-residue transmembrane domain, and a 118-residue cytoplasmic tail

Regulated entity: CD38
Identifier: P28907
Protein name: ADP-ribosyl cyclase/cyclic ADP-ribose hydrolase 1